conserved hypothetical protein TldD protein (PA4474); also called tldD

Organism: Pseudomonas aeruginosa PAO1
Location: Cytoplasmic